MNXR120003: reaction in the MetaNetX namespace

Reaction: nitrite + 4-nitrophenol + NAD(+) = NADH + 2,4-dinitrophenol
Mass and charge balanced.
Compounds:
- nitrite (MNXM107; chebi:16301), NO2, charge -1, SMILES O=N[O-]
- 4-nitrophenol (MNXM526; chebi:57917), C6H4NO3, charge -1, SMILES O=[N+]([O-])C1=CC=C([O-])C=C1
- NAD(+) (MNXM8; chebi:57540), C21H26N7O14P2, charge -1, SMILES NC(=O)C1=CC=C[N+]([C@@H]2O[C@H](COP(=O)([O-])OP(=O)([O-])OC[C@H]3O[C@@H](N4C=NC5=C4N=CN=C5N)[C@H](O)[C@@H]3O)[C@@H](O)[C@H]2O)=C1
- NADH (MNXM10; chebi:57945), C21H27N7O14P2, charge -2, SMILES NC(=O)C1=CN([C@@H]2O[C@H](COP(=O)([O-])OP(=O)([O-])OC[C@H]3O[C@@H](N4C=NC5=C4N=CN=C5N)[C@H](O)[C@@H]3O)[C@@H](O)[C@H]2O)C=CC1
- 2,4-dinitrophenol (MNXM34532; chebi:84561), C6H3N2O5, charge -1, SMILES O=[N+]([O-])C1=CC=C([O-])C([N+](=O)[O-])=C1

The same reaction in each source database:
- MetaCyc RXN-16307: 2,4-dinitrophenol + NADH = 4-nitrophenol + nitrite + NAD+
- ModelSEED rxn46061: NADH + 2 H+ + 2,4-Dinitrophenol = NAD + Nitrite + PNP
